Starch and sucrose metabolism in Sungouiella intermedia
Subsystem of sintGEM, a genome-scale metabolic model of Sungouiella intermedia. It holds 19 reactions and 26 genes.

- H2O + trehalose => 2 D-glucose in the vacuole. alpha,alpha-trehalase (EC 3.2.1.28), encoded by YPR026W [Seq_5306] or YBR001C [Seq_2192]. MetaNetX MNXR95163.
- H2O + maltose => 2 D-glucose in the cytoplasm. alpha-glucosidase (EC 3.2.1.10, 3.2.1.20), encoded by YOL157C [Seq_4728] or Seq_5493 or YOL157C [Seq_758]. KEGG R01555; MetaNetX MNXR101717.
- ATP + D-glucose => ADP + D-glucose 6-phosphate + H+ in the cytoplasm. hexokinase (D-glucose:ATP) (EC 2.7.1.1, 2.7.1.2), encoded by YLR446W [Seq_1160] or YDR516C [Seq_4734] or YGL253W [Seq_4642]. PMID 6394965. KEGG R00299; MetaNetX MNXR100612.
- D-glucose 6-phosphate + UDP-D-glucose => alpha,alpha-trehalose 6-phosphate + H+ + UDP in the cytoplasm. alpha,alpha-trehalose-phosphate synthase (UDP-forming) (EC 2.4.1.15, 3.1.3.12), encoded by YBR126C [Seq_4162] and YDR074W [Seq_5049] and YML100W [Seq_4700]. PMID 21623372. KEGG R00836; MetaNetX MNXR104927.
- alpha,alpha-trehalose 6-phosphate + H2O => phosphate + trehalose in the cytoplasm. trehalose-phosphatase (EC 2.4.1.15, 3.1.3.12), encoded by YBR126C [Seq_4162] and YDR074W [Seq_5049] and YML100W [Seq_4700]. PMID 21623372. KEGG R02778; MetaNetX MNXR104926.
- H2O + trehalose => 2 D-glucose in the cytoplasm. alpha,alpha-trehalase (EC 3.2.1.28), encoded by YBR001C [Seq_2192]. PMID 8764988. MetaNetX MNXR95163.
- D-glucose 6-phosphate <=> D-fructose 6-phosphate in the cytoplasm. glucose-6-phosphate isomerase (EC 5.3.1.9), encoded by YBR196C [Seq_4227]. PMID 8435847. KEGG R00771; MetaNetX MNXR106678.
- D-glucose 6-phosphate <=> D-glucose 1-phosphate in the cytoplasm. phosphoglucomutase (EC 5.4.2.2), encoded by YKL127W [Seq_2860]. PMID 18042468, 8119301. KEGG R08639; MetaNetX MNXR102548.
- D-glucose 1-phosphate + H+ + UTP <=> diphosphate + UDP-D-glucose in the cytoplasm. UTP-glucose-1-phosphate uridylyltransferase (EC 2.7.7.9), encoded by YKL035W [Seq_4468]. PMID 7588797. KEGG R00289; MetaNetX MNXR100022.
- UDP-D-glucose [cytoplasm] => (1->3)-beta-D-glucan [cell envelope] + H+ [cytoplasm] + UDP [cytoplasm]. 1,3-beta-glucan synthase (EC 2.4.1.34), encoded by (YGR032W [Seq_3713] and YCR034W [Seq_339]) or (YGR032W [Seq_3940] and YCR034W [Seq_339]) or (YGR032W [Seq_5235] and YCR034W [Seq_339]) or YGR032W [Seq_3713] or YGR032W [Seq_3940] or YGR032W [Seq_5235]. PMID 7649185. KEGG R03118; MetaNetX MNXR107959.
- H2O + UDP-D-glucose => glycogen + H+ + UDP in the cytoplasm. glycogen (starch) synthase (EC 2.4.1.11, 2.4.1.186), encoded by YFR015C [Seq_2541] and YKR058W [Seq_819]. PMID 8900126. MetaNetX MNXR100224.
- glycogen + H2O => D-glucose in the cytoplasm. glucan 1,4-alpha-glucosidase (EC 2.4.1.25, 3.2.1.33), encoded by YPR184W [Seq_188]. PMID 11094287. MetaNetX MNXR100180.
- glycogen + phosphate => D-glucose 1-phosphate in the cytoplasm. glycogen phosphorylase (EC 2.4.1.1), encoded by YPR160W [Seq_952]. MetaNetX MNXR100214.
- (1->3)-beta-D-glucan + H2O => D-glucose in the extracellular. exo-1,3-beta-glucan glucohydrase (EC 3.2.1.58, 3.2.1.6), encoded by YNR067C [Seq_1463] or YNR067C [Seq_163] or YGR282C [Seq_1650] or YDR261C [Seq_2050] or YLR300W [Seq_3283]. PMID 8458852. KEGG R00308; MetaNetX MNXR106465.
- glycogen + H2O => D-glucose in the vacuole. glucan 1,4-alpha-glucosidase, vacuole (EC 3.2.1.3), encoded by YIL099W [Seq_3786]. PMID 11486014. MetaNetX MNXR100180.
- ATP + D-fructose => ADP + D-fructose 6-phosphate + H+ in the cytoplasm. hexokinase (D-fructose:ATP) (EC 2.7.1.1), encoded by YLR446W [Seq_1160] or YGL253W [Seq_4642]. KEGG R00760; MetaNetX MNXR106668.
- ATP + D-mannose => ADP + D-mannose 6-phosphate + H+ in the cytoplasm. hexokinase (D-mannose:ATP) (EC 2.7.1.1), encoded by YLR446W [Seq_1160] or YGL253W [Seq_4642]. KEGG R01326; MetaNetX MNXR95795.
- alpha-D-ribose 1-phosphate(2-) <=> ribose-5-phosphate in the cytoplasm. phosphopentomutase (EC 5.4.2.2, 5.4.2.7), encoded by YKL127W [Seq_2860] or YMR278W [Seq_90]. MetaNetX MNXR103115.
- H2O + sucrose => D-fructose + D-glucose in the extracellular. sucrose hydrolyzing enxyme (EC 3.2.1.26), encoded by YIL162W [Seq_3213]. KEGG R00801; MetaNetX MNXR104638.

Genes: YGR032W, YCR034W, YPR026W, YBR001C, YBR126C, YDR074W, YML100W, YOL157C, Seq_5493, YNR067C, YGR282C, YDR261C, YLR300W, YPR184W, YIL099W, YBR196C, YFR015C, YKR058W, YPR160W, YLR446W, YGL253W, YDR516C, YKL127W, YMR278W, YIL162W, YKL035W